pyruvate fermentation to acetate II (MetaCyc pathway; reactions matched in BKMS-react)

- acetate kinase (EC 2.7.2.1) [Escherichia coli K-12 ackA, eutP, eutQ; Bacillus subtilis subsp. subtilis str. 168 ackA]; propionate kinase (EC 2.7.2.15) [Escherichia coli K-12 tdcD]; carbamate kinase (EC 2.7.2.2) [Escherichia coli K-12 allK]; phosphoribosylglycinamide formyltransferase 1 (EC 2.1.2.2) [Homo sapiens GART; Mus musculus Gart; Saccharomyces cerevisiae S288C ADE8; Escherichia coli K-12 purN; Arabidopsis thaliana PUR3; Bacillus subtilis subsp. subtilis str. 168 purN]: ATP + acetate = ADP + acetyl phosphate
   note: natural substrates
   ids: KEGG R00315; MetaCyc ACETATEKIN-RXN; SABIO-RK 71; BRENDA BR47820
- pyruvate dehydrogenase system (EC 1.2.1.104); pyruvate dehydrogenase (acetyl-transferring) (EC 1.2.4.1) [Homo sapiens PDHA2, PDHA1, PDHB; Mus musculus Pdha2, Pdha1, Pdhb; Saccharomyces cerevisiae S288C PDA1, PDB1; Escherichia coli K-12 aceE; Arabidopsis thaliana E1 ALPHA, IAR4, PDH-E1 ALPHA, PDH2, PDH-E1 BETA, E1-BETA-2; Bacillus subtilis subsp. subtilis str. 168 pdhA, pdhB]; oxoglutarate dehydrogenase (succinyl-transferring) (EC 1.2.4.2) [Homo sapiens OGDH, OGDHL; Mus musculus Ogdh; Saccharomyces cerevisiae S288C KGD1; Escherichia coli K-12 sucA; Bacillus subtilis subsp. subtilis str. 168 odhA]; 3-methyl-2-oxobutanoate dehydrogenase (2-methylpropanoyl-transferring) (EC 1.2.4.4) [Homo sapiens BCKDHA, BCKDHB; Mus musculus Bckdha, Bckdhb; Arabidopsis thaliana At1g21400, At5g09300, BCDH BETA1, DIN4; Bacillus subtilis subsp. subtilis str. 168 bfmBAA, bfmBAB]: pyruvate + CoA + NAD+ = acetyl-CoA + CO2 + NADH
   note: multienzyme system   multi-step reaction (see R01699+R02569+R07618); natural substrates, multi-step reaction
   ids: KEGG R00209; MetaCyc PYRUVDEH-RXN; SABIO-RK 523; BRENDA BR53165
- phosphate butyryltransferase (EC 2.3.1.19) [Bacillus subtilis subsp. subtilis str. 168 yqiS]; phosphate propanoyltransferase (EC 2.3.1.222); phosphate acetyltransferase (EC 2.3.1.8) [Escherichia coli K-12 eutD, pta; Bacillus subtilis subsp. subtilis str. 168 pta]: acetyl-CoA + phosphate = CoA + acetyl phosphate
   note: natural substrates
   ids: KEGG R00230; MetaCyc PHOSACETYLTRANS-RXN; SABIO-RK 72; BRENDA BR44082
Gene names in square brackets are Swiss-Prot proteins with that EC number.